Text mining of the figure suggests these Homo sapiens genes: CDK2, CDK3, CDK4, CDK5, CDK6, CDK7, CDK8, CDK9, CDK19, CDK20, CDKL4, CDKL3, CDK16, CDK17, CDK18, CDK12, CDK14, CDK15, CDKL5, CDK11A, CDK10, CDK13, CDKL1, CDKL2, CDK1, CDK11B, GNAI2, GNA11, GNA15, GNAI1, GNAI3, GNAL, GNAO1, GNAQ, GNAS, GNAT1, GNAT2, GNAZ, GNAT3, GNA14, STK24

Caption: Pheromone response pathway of S. cerevisiae. The pheromone response pathway is activated upon binding of a-factor or α-factor (solid sphere) the to serpentine receptors Ste3 and Ste2, respectively. Ste5 is shown as the shaded rectangle that holds Ste11, Ste7, and Fus3 or Kss1 together. Solid arrows indicate activation; dashed arrows indicate that evidence is not conclusive; lines with bars indicate inhibition. See the text for details.
Paper: Signalling in the Yeasts: An Informational Cascade  with Links to the Filamentous Fungi. Flora Banuett. Microbiol Mol Biol Rev. 1998 Jun;62(2):249-274. PMC98914, FIG. 9
Pathway figure: Pheromone response pathway of S
